Anaplerotic Reactions in Salmonella pan-reactome
Subsystem of iYS1720, a genome-scale metabolic model of Salmonella pan-reactome. It holds 8 reactions and 9 genes.

- Isocitrate => Glyoxylate + Succinate in the cytosol. Isocitrate lyase (EC 4.1.3.1), encoded by AceA [STM4184].
- Acetyl-CoA + Glyoxylate + H2O => CoA + H+ + L-Malate in the cytosol. Malate synthase (EC 2.3.3.9), encoded by AceB [STM4183].
- L-Malate + NAD+ => CO2 + NADH + Pyruvate in the cytosol. Malic enzyme (NAD) (EC 1.1.1.38, 1.1.1.39), encoded by SfcA [STM1566].
- L-Malate + NADP+ => CO2 + NADPH + Pyruvate in the cytosol. Malic enzyme (NADP) (EC 1.1.1.40), encoded by MaeB [STM2472].
- H2O + Diphosphate => H+ + 2 Phosphate in the cytosol. Inorganic diphosphatase (EC 3.6.1.1), encoded by Ppa [STM4414] or Ppx [STM2502] or SurE [STM2927].
- H2O + Inorganic triphosphate => H+ + Phosphate + Diphosphate in the cytosol. Inorganic triphosphatase (EC 3.6.1.25), encoded by SurE [STM2927] or Ppx [STM2502].
- CO2 + H2O + Phosphoenolpyruvate => H+ + Oxaloacetate + Phosphate in the cytosol. Phosphoenolpyruvate carboxylase (EC 4.1.1.31), encoded by Ppc [STM4119].
- ATP + Oxaloacetate => ADP + CO2 + Phosphoenolpyruvate in the cytosol. Phosphoenolpyruvate carboxykinase (EC 4.1.1.49), encoded by PckA [STM3500].